Reaction: feruloyl-CoA:agmatine feruloyltransferase
KEGG reaction R09255

Equation
Feruloyl-CoA + Agmatine <=> CoA + Feruloylagmatine

Compounds
  CoA (C00010, C21H36N7O16P3S)
  Agmatine (C00179, C5H14N4)
  Feruloyl-CoA (C00406, C31H44N7O19P3S)
  Feruloylagmatine (C18325, C15H22N4O3)

Substrate-product pairs
  CoA / Feruloyl-CoA (RC00004)
  Agmatine / Feruloylagmatine (RC00096)

Pathways
  Biosynthesis of various plant secondary metabolites (map00999)
  Metabolic pathways (map01100)
  Biosynthesis of secondary metabolites (map01110)

Enzymes
  agmatine N4-coumaroyltransferase (EC 2.3.1.64)

Orthologs
  agmatine coumaroyltransferase (ACT, K14329): Arabidopsis AACT1
